Organism: Prochlorococcus marinus (strain MIT 9211)

Sub-pathway: glycine from L-serine
Step 1 of 1: Serine hydroxymethyltransferase, gene glyA (P9211_02841), UniProt A9BDM9, EC 2.1.2.1
  (6R)-5,10-methylene-5,6,7,8-tetrahydrofolate + glycine + H2O = (6S)-5,6,7,8-tetrahydrofolate + L-serine [RHEA:15481]
  Cofactors: pyridoxal 5'-phosphate
  Location: Cytoplasm
  Function: Catalyzes the reversible interconversion of serine and glycine with tetrahydrofolate (THF) serving as the one-carbon carrier. This reaction serves as the major source of one-carbon groups required for the biosynthesis of purines, thymidylate, methionine, and other important biomolecules. Also exhibits THF-independent aldolase activity toward beta-hydroxyamino acids, producing glycine and aldehydes, via a retro-aldol mechanism.
  Evidence for the pathway: by sequence model

Pathway: glycine biosynthesis (amino-acid biosynthesis) in Prochlorococcus marinus (strain MIT 9211).
